Pathway: acetyl-CoA biosynthesis
Organism: Histophilus somni (strain 2336) (Haemophilus somnus)

Class: Metabolic intermediate biosynthesis

Sub-pathway: acetyl-CoA from acetate
Step 1 of 2: Acetate kinase, gene ackA (HSM_1272), UniProt B0UTZ5, EC 2.7.2.1
  acetate + ATP = acetyl phosphate + ADP [RHEA:11352]
  Cofactors: Mg(2+), Mn(2+)
  Location: Cytoplasm
  Evidence for the pathway: by sequence model
